Pathway: coenzyme A biosynthesis
Organism: Burkholderia ambifaria (strain MC40-6)

Class: Cofactor biosynthesis

Sub-pathway: CoA from (R)-pantothenate
Step 1 of 5: Type III pantothenate kinase, gene coaX (BamMC406_2817), UniProt B1YNP3, EC 2.7.1.33
  (R)-pantothenate + ATP = (R)-4'-phosphopantothenate + ADP + H(+) [RHEA:16373]
  Cofactors: NH4(+), K(+)
  Location: Cytoplasm
  Function: Catalyzes the phosphorylation of pantothenate (Pan), the first step in CoA biosynthesis.
  Evidence for the pathway: by sequence model
Step 4 of 5: Phosphopantetheine adenylyltransferase, gene coaD (BamMC406_2725), UniProt B1YN57, EC 2.7.7.3
  (R)-4'-phosphopantetheine + ATP + H(+) = 3'-dephospho-CoA + diphosphate [RHEA:19801]
  Cofactors: Mg(2+)
  Location: Cytoplasm
  Evidence for the pathway: by sequence model
